L-histidine degradation into L-glutamate in Salmonella newport (strain SL254)

Class: Amino-acid degradation

Sub-pathway: N-formimidoyl-L-glutamate from L-histidine
Step 1 of 3: Histidine ammonia-lyase, gene hutH (SNSL254_A0855), UniProt B4SZJ4, EC 4.3.1.3
  L-histidine = trans-urocanate + NH4(+) [RHEA:21232]
  Location: Cytoplasm
  Evidence for the pathway: by sequence model
Step 2 of 3: Urocanate hydratase, gene hutU (SNSL254_A0854), UniProt B4SZJ3, EC 4.2.1.49
  4-imidazolone-5-propanoate = trans-urocanate + H2O [RHEA:13101]
  Cofactors: NAD(+)
  Location: Cytoplasm
  Function: Catalyzes the conversion of urocanate to 4-imidazolone-5-propionate.
  Evidence for the pathway: by sequence model

Sub-pathway: L-glutamate from N-formimidoyl-L-glutamate (hydrolase route)
Step 1 of 1: Formimidoylglutamase, gene hutG (SNSL254_A0852), UniProt B4SZJ1, EC 3.5.3.8
  N-formimidoyl-L-glutamate + H2O = formamide + L-glutamate [RHEA:22492]
  Cofactors: Mn(2+)
  Function: Catalyzes the conversion of N-formimidoyl-L-glutamate to L-glutamate and formamide.
  Evidence for the pathway: by sequence model
